large subunit ribosomal protein L14e
KEGG ortholog K02875
Symbol: RP-L14e, RPL14

Pathways
* Ribosome (map03010)
* Coronavirus disease - COVID-19 (map05171)

Functional classification
* KEGG Orthology (KO) > Brite Hierarchies > Protein families: genetic information processing > Ribosome
* Ribosome > Ribosomal proteins > Eukaryotes > Large subunit
* Ribosome > Ribosomal proteins > Archaea > Large subunit
* Ribosomal proteins [br01610.html] > Ribosomal proteins in prokaryotes and eukaryotes

Genes in model organisms
* Homo sapiens (human): RPL14
* Mus musculus (house mouse): Rpl14
* Drosophila melanogaster (fruit fly): RpL14
* Caenorhabditis elegans (nematode): rpl-14
* Saccharomyces cerevisiae (budding yeast): RPL14B, RPL14A
* Arabidopsis thaliana (thale cress): AT2G20450, AT4G27090
* Rattus norvegicus (rat): Rpl14, Rpl14l2
* Danio rerio (zebrafish): rpl14
* Schizosaccharomyces pombe (fission yeast): rpl14
* Oryza sativa japonica (Japanese rice): 4330020, 4336397

Cross-references
* COG: COG2163
* GO: 0022625

References
* Enerly E et al. Silencing the Drosophila ribosomal protein L14 gene using targeted RNA interference causes distinct somatic anomalies. Gene 320:41-8 (2003) doi:10.1016/S0378-1119(03)00827-8
